TEC1 (SGD:S000000287)
Organism: Saccharomyces cerevisiae S288C
Type: Gene Ontology causal activity model

Annotated activities:
- TEC1 has DNA-binding transcription activator activity, RNA polymerase II-specific [PMID 16782869]
- TEC1 has RNA polymerase II cis-regulatory region sequence-specific DNA binding [PMID 20118212]
- TEC1 acts in positive regulation of transcription by RNA polymerase II (part of cellular response to stress) [PMID 9036858]
- TEC1 acts in pseudohyphal growth [PMID 9036858]
- TEC1 acts in invasive growth in response to glucose limitation [PMID 12455687]
- TEC1 acts in positive regulation of pseudohyphal growth [PMID 9036858]
- TEC1 has sequence-specific DNA binding [PMID 19111667]
Other statements:
- TEC1 (located in nucleus) [PMID 19218425]
- TEC1 (part of Tec1p-Ste12p-Dig1p complex) [PMID 16782869]